FBL (Homo sapiens): relations recorded in Comparative Toxicogenomics Database
Gene-to-gene relations here were derived automatically, often by joining two papers through a shared chemical. They need not mean that one gene acts on the other.

FBL has its expression controlled by FGF2 [PMID 37664457].
FBL has its state changed by AQP7 [PMID 11972053, 32406909]; AQP9 [PMID 11972053, 19341753, 32406909]; AS3MT [PMID 28537708, 32406909]; CTSL [PMID 23968587, 32406909]; GSTO1 [PMID 16930657, 32406909]; OGA; PNP [PMID 12928150, 19248796, 32406909]; SLCO1B1 [PMID 16479312, 32406909].
FBL is affected by 2,2',4,4'-Tetrabromodiphenyl ether [PMID 31675489]; 2,3,7,8-tetrachlorodibenzodioxine [PMID 19684285, 33387578]; 2,4,6-tribromophenol [PMID 31675489]; 2,4-dibromophenyl 2,4,6-tribromophenyl ether [PMID 31675489]; 3,3',5,5'-tetrabromobisphenol A [PMID 31675489]; Delta(9)-tetrahydrocannabinol [PMID 29691375]; Didecyldimethylammonium [PMID 32763356]; FR900359 [PMID 37730182]; N(alpha)-methyl-L-tryptophan [PMID 31054353]; actinomycin D [PMID 10942594]; all-trans-retinoic acid [PMID 33167477]; arsenite(3-) [PMID 32406909]; benzo[a]pyrene [PMID 27901495]; benzo[a]pyrene diol epoxide I [PMID 20382639]; biochanin A [PMID 12111696]; bisphenol A [PMID 29275510, 31675489, 34186270]; bisphenol F [PMID 34186270]; cadmium atom [PMID 35301059]; cadmium dichloride [PMID 10942594]; cisplatin [PMID 10942594]; cycloheximide [PMID 19684285]; cyclosporin A [PMID 20106945, 27989131]; decabromodiphenyl ether [PMID 31675489]; disodium selenite [PMID 18175754]; doxorubicin [PMID 29803840].
FBL is affected by enzyme inhibitor [PMID 23301498]; etoposide [PMID 10942594]; fenpyroximate [PMID 33512557]; ivermectin [PMID 32959892]; lead diacetate [PMID 10942594]; mercury dichloride [PMID 10942594, 12388758]; methylisothiazolinone [PMID 31629900]; mitomycin C [PMID 10942594]; perfluorooctanoic acid [PMID 26879310]; picoxystrobin [PMID 33512557]; pyrimidifen [PMID 33512557]; ribonucleotide; rotenone [PMID 33512557]; sodium aurothiomalate [PMID 10942594]; tebufenpyrad [PMID 33512557]; valproic acid [PMID 29154799].
FBL is in a complex with G3BP1.